Causal activity model. Organism: Mus musculus.

1. sodium channel activity, enabled by Scn7a [PMID 17408578]
   sodium(1+) (located in extracellular region) => sodium(1+) (located in cytosol) [PMID 17408578]
   occurs in: plasma membrane [PMID 17408578]
   part of: osmosensory signaling pathway (part of sodium ion homeostasis) [PMID 17408578]
   directly positively regulates (+) step 2 (Atp1a1 P-type potassium transmembrane transporter activity)
2. P-type potassium transmembrane transporter activity, enabled by Atp1a1 [PMID 23229519]
   sodium(1+) (located in cytosol) => sodium(1+) (located in extracellular region) [PMID 23229519]
   occurs in: plasma membrane [PMID 17408578]
   part of: osmosensory signaling pathway (part of sodium ion homeostasis) [PMID 17408578]

Gene products: Atp1a1, Scn7a

Model: Scn7a activates Atp1a1 (Mouse)
QA validated (Swiss-Prot)